Pathway figure: KEGG signaling pathway of BR, JA, and SA in conjunction with differentially significant genes
Paper: Arabica coffee SBP transcription factor family members respond to brown leaf spot stress by regulating their expression. Hailin Ren, et al. BMC Plant Biol. 2026;26(NA). PMC12924481, F14

Caption: KEGG signaling pathway of BR, JA, and SA in conjunction with differentially significant genes. The red dashed box shows the heat map of differentially significant gene expression and the green dashed box shows the heat map of metabolite content
